# small RNA 2'-O-methyltransferase
KEGG ortholog K20798
Symbol: HENMT1
EC: 2.1.1.386

Functional classification:
KEGG Orthology (KO) > Brite Hierarchies > Protein families: genetic information processing > Chromosome and associated proteins
Enzymes > 2. Transferases > 2.1  Transferring one-carbon groups > 2.1.1  Methyltransferases > 2.1.1.386  small RNA 2'-O-methyltransferase
Chromosome and associated proteins > Eukaryotic type > Gene silencing > piRNA pathway

Genes in model organisms:
Homo sapiens (human): HENMT1
Mus musculus (house mouse): Henmt1
Drosophila melanogaster (fruit fly): Hen1
Arabidopsis thaliana (thale cress): HEN1, AT4G20920
Rattus norvegicus (rat): Henmt1
Danio rerio (zebrafish): henmt1
Schizosaccharomyces pombe (fission yeast): hen1
Oryza sativa japonica (Japanese rice): 4342471

Cross-references:
GO: 0090486

References:
Kirino Y and Mourelatos Z. 2'-O-methyl modification in mouse piRNAs and its methylase. Nucleic Acids Symp Ser (Oxf) 417-8 (2007) PMID:18029764
